ARAF: innate immunity interactions
Curated in InnateDB. Organism: Homo sapiens.

- ARAF interacts with AGTRAP (physical association). two hybrid, PMID 25416956
- ARAF interacts with HRAS (physical association). two hybrid, PMID 10545207; two hybrid, PMID 12620389; isothermal titration calorimetry, PMID 24441586
- ARAF interacts with KRAS (physical association). two hybrid, PMID 25416956
- Complex of 13 interactors (physical association). anti tag coimmunoprecipitation, epithelial cell, embryonic kidney cell line, PMID 21903422
- Complex of 17 interactors (physical association). anti tag coimmunoprecipitation, epithelial cell, embryonic kidney cell line, PMID 21903422
- Complex of 18 interactors (physical association). anti tag coimmunoprecipitation, epithelial cell, embryonic kidney cell line, PMID 21903422